Relations of Homo sapiens TRIM32 in Comparative Toxicogenomics Database, through Pathway Commons
Pathway Commons computed the links between genes from records about chemicals. Many just mean that two genes share a chemical or a treatment in the cited papers.

TRIM32 has its expression controlled by INS [PMID 28628672].
TRIM32 is affected by (S)-colchicine [PMID 24211769]; 2-methylcholine [PMID 21179406]; 3-isobutyl-1-methyl-7H-xanthine [PMID 28628672]; FR900359 [PMID 37730182]; Lactic Acid [PMID 30851411]; adenine [PMID 24211769]; aflatoxin B1 [PMID 27153756]; aristolochic acid A [PMID 33212167]; arsenite(3-) [PMID 23974009]; bisphenol F [PMID 28628672]; caffeine [PMID 35688186]; cisplatin [PMID 24211769, 27392435]; copper(II) sulfate [PMID 19549813]; dexamethasone [PMID 28628672]; ethyl methanesulfonate [PMID 23649840, 24211769]; formaldehyde [PMID 20655997, 23649840]; hydroxyurea [PMID 24211769]; indometacin [PMID 28628672]; ivermectin [PMID 32959892]; leflunomide [PMID 28988120]; methyl methanesulfonate [PMID 23649840, 24211769]; mitomycin C [PMID 24211769]; nickel sulfate [PMID 16780908]; paracetamol [PMID 22230336]; perfluorononanoic acid [PMID 32588087].
TRIM32 is affected by urethane [PMID 28818685]; valproic acid [PMID 24383497, 24935251, 29154799].